MNXR178718: TRANS-RXNAVI-26433.ce.brachyexp.CPD-10309_CPD-10309

Reaction: trigalacturonate [side 1] = trigalacturonate [side 2]
Mass and charge balanced. Transport between compartments.
Compounds:
- trigalacturonate (MNXM169296; metacycM:CPD-10309), C18H21O18, charge -3, SMILES O=C([O-])C1=C[C@H](O)[C@@H](O)[C@@H](O[C@@H]2[C@H](O)[C@@H](O)[C@@H](O[C@@H]3[C@H](O)[C@@H](O)C(O)O[C@@H]3C(=O)[O-])O[C@@H]2C(=O)[O-])O1

The same reaction in each source database:
- ModelSEED rxn29382 (TRANS-RXNAVI-26433.ce.brachyexp.CPD-10309_CPD-10309): trigalacturonate [outside] = trigalacturonate [inside]
